Selenocysteinyl-tRNA(Sec) biosynthesis in Macrococcoides caseolyticum (strain JCSC5402) (Macrococcus caseolyticus)

Class: Aminoacyl-tRNA biosynthesis

Sub-pathway: L-seryl-tRNA(Sec) from L-serine and tRNA(Sec)
Step 1 of 1: Serine--tRNA ligase, gene serS (MCCL_0013), UniProt B9E909, EC 6.1.1.11
  tRNA(Ser) + L-serine + ATP = L-seryl-tRNA(Ser) + AMP + diphosphate + H(+) [RHEA:12292]
  tRNA(Sec) + L-serine + ATP = L-seryl-tRNA(Sec) + AMP + diphosphate + H(+) [RHEA:42580]
  Location: Cytoplasm
  Function: Catalyzes the attachment of serine to tRNA(Ser). Is also able to aminoacylate tRNA(Sec) with serine, to form the misacylated tRNA L-seryl-tRNA(Sec), which will be further converted into selenocysteinyl-tRNA(Sec).
  Evidence for the pathway: by sequence model
